Organism: Plasmodium falciparum 3D7
Source: Malaria Parasite Metabolic Pathways (MPMP)

Proteins in the map:
- OST1 (EC 2.4.99.18): PF3D7_0311600 (dolichyl-diphosphooligosaccharide--protein glycosyltransferase subunit ost1, putative)
- OST2: PF3D7_0726800 (dolichyl-diphosphooligosaccharide--protein glycosyltransferase subunit ost2, putative)
- OST3/OST6: PF3D7_0107700 (dolichyl-diphosphooligosaccharide--protein glycosyltransferase subunit ost3/ost6, putative)
- OST4: PF3D7_1233050 (dolichyl-diphosphooligosaccharide--protein glycosyltransferase subunit OST4, putative)
- OST5: PF3D7_1243200 (dolichyl-diphosphooligosaccharide--protein glycosyltransferase subunit ost5, putative)
- Stt3 (EC 2.4.99.18): PF3D7_1116600 (dolichyl-diphosphooligosaccharide--protein glycosyltransferase subunit STT3, putative)
- Wbp (EC 2.4.1.119): PF3D7_0919600 (dolichyl-diphosphooligosaccharide--protein glycosyltransferase subunit wbp1, putative)

The pathway described above is: Subunit composition of the yeast OST (oligosaccharyltransferase) complex

Category: Biochemistry > Carbohydrates
